Organism: Pediococcus pentosaceus (strain ATCC 25745 / CCUG 21536 / LMG 10740 / 183-1w)

Sub-pathway: D-glyceraldehyde 3-phosphate and glycerone phosphate from D-glucose
Step 2 of 4: Glucose-6-phosphate isomerase, gene pgi (PEPE_1350), UniProt Q03EI3, EC 5.3.1.9
  alpha-D-glucose 6-phosphate = beta-D-fructose 6-phosphate [RHEA:11816]
  Location: Cytoplasm
  Evidence for the pathway: by sequence model
Step 3 of 4: ATP-dependent 6-phosphofructokinase, gene pfkA (PEPE_1093), UniProt Q03F74, EC 2.7.1.11
  beta-D-fructose 6-phosphate + ATP = beta-D-fructose 1,6-bisphosphate + ADP + H(+) [RHEA:16109]
  Cofactors: Mg(2+)
  Regulation: Allosterically activated by ADP and other diphosphonucleosides, and allosterically inhibited by phosphoenolpyruvate.
  Location: Cytoplasm
  Evidence for the pathway: by sequence model

Sub-pathway: D-glyceraldehyde 3-phosphate from glycerone phosphate
Step 1 of 1: Triosephosphate isomerase, gene tpiA (PEPE_0461), UniProt Q03GW6, EC 5.3.1.1
  D-glyceraldehyde 3-phosphate = dihydroxyacetone phosphate [RHEA:18585]
  Location: Cytoplasm
  Function: Involved in the gluconeogenesis. Catalyzes stereospecifically the conversion of dihydroxyacetone phosphate (DHAP) to D-glyceraldehyde-3-phosphate (G3P).
  Evidence for the pathway: by sequence model

Sub-pathway: pyruvate from D-glyceraldehyde 3-phosphate
Step 2 of 5: Phosphoglycerate kinase, gene pgk (PEPE_0460), UniProt Q03GW7, EC 2.7.2.3
  (2R)-3-phosphoglycerate + ATP = (2R)-3-phospho-glyceroyl phosphate + ADP [RHEA:14801]
  Location: Cytoplasm
  Evidence for the pathway: by sequence model
Step 4 of 5: Enolase, gene eno (PEPE_0462), UniProt Q03GW5, EC 4.2.1.11
  (2R)-2-phosphoglycerate = phosphoenolpyruvate + H2O [RHEA:10164]
  Cofactors: Mg(2+)
  Location: Cytoplasm. Secreted. Cell surface
  Evidence for the pathway: by sequence model

Pathway: glycolysis (carbohydrate degradation) in Pediococcus pentosaceus (strain ATCC 25745 / CCUG 21536 / LMG 10740 / 183-1w).
